Reactions and enzymes of one metabolic pathway
- taurine-pyruvate aminotransferase (EC 2.6.1.77): pyruvate + hypotaurine = L-alanine + 2-sulfinoacetaldehyde
   note: natural substrates
   ids: MetaCyc RXN-14907; SABIO-RK 13591
-  (EC 3.13.1): 2-sulfinoacetaldehyde + H2O = sulfite + acetaldehyde + H+
   note: natural substrates
   ids: MetaCyc RXN-14908
- xanthine dehydrogenase (EC 1.17.1.4) [Homo sapiens XDH; Mus musculus Xdh; Escherichia coli K-12 xdhA, xdhB; Arabidopsis thaliana XDH1, XDH2; Bacillus subtilis subsp. subtilis str. 168 pucA, pucC, pucD, pucE]; acetaldehyde dehydrogenase (acetylating) (EC 1.2.1.10) [Escherichia coli K-12 mhpF, adhE, eutE]; malonate-semialdehyde dehydrogenase (acetylating) (EC 1.2.1.18); aminobutyraldehyde dehydrogenase (EC 1.2.1.19) [Homo sapiens ALDH1A1, ALDH9A1, ALDH2; Mus musculus Aldh1a1, Aldh9a1, Aldh2; Escherichia coli K-12 patD, puuC; Arabidopsis thaliana ALDH10A8, ALDH10A9]; glycolaldehyde dehydrogenase (EC 1.2.1.21) [Escherichia coli K-12 aldA]; lactaldehyde dehydrogenase (EC 1.2.1.22) [Escherichia coli K-12 aldA]; succinate-semialdehyde dehydrogenase (NAD+) (EC 1.2.1.24) [Homo sapiens ALDH2, ALDH5A1; Mus musculus Aldh2, Aldh5a1; Escherichia coli K-12 puuC; Arabidopsis thaliana ALDH5F1]; 2,5-dioxovalerate dehydrogenase (EC 1.2.1.26) [Bacillus subtilis subsp. subtilis str. 168 gucD]; benzaldehyde dehydrogenase (NAD+) (EC 1.2.1.28) [Homo sapiens ALDH1A1, ALDH1B1, ALDH3A1, ALDH3B1; Mus musculus Aldh1a1, Aldh1b1, Aldh3a1, Aldh3b1; Bacillus subtilis subsp. subtilis str. 168 yfmT]; aldehyde dehydrogenase (NAD+) (EC 1.2.1.3) [Homo sapiens ALDH1A1, ALDH1B1, ALDH3A2, ALDH3B2, ALDH7A1, ALDH9A1, ALDH2; Mus musculus Aldh1a1, Aldh1a7, Aldh1b1, Aldh3a2, Aldh3b2, Aldh3b3, Aldh7a1, Aldh9a1, Aldh2; Saccharomyces cerevisiae S288C ALD2, ALD3, HFD1; Arabidopsis thaliana ALDH22A1, ALDH2B4, ALDH2B7, ALDH2C4, ALDH3F1, ALDH3H1, ALDH3I1, ALDH7B4; Bacillus subtilis subsp. subtilis str. 168 ywdH, aldX, dhaS, aldY]; L-aminoadipate-semialdehyde dehydrogenase (EC 1.2.1.31) [Homo sapiens ALDH7A1; Mus musculus Aldh7a1; Saccharomyces cerevisiae S288C LYS2]; aminomuconate-semialdehyde dehydrogenase (EC 1.2.1.32) [Homo sapiens ALDH8A1; Mus musculus Aldh8a1]; retinal dehydrogenase (EC 1.2.1.36) [Homo sapiens ALDH1A1, ALDH1A2, ALDH1A3, ALDH1B1, ALDH2; Mus musculus Aldh1a1, Aldh1a2, Aldh1a3, Aldh1b1, Aldh2]; phenylacetaldehyde dehydrogenase (EC 1.2.1.39) [Escherichia coli K-12 feaB]; aldehyde dehydrogenase (NADP+) (EC 1.2.1.4) [Saccharomyces cerevisiae S288C ALD5, ALD6; Escherichia coli K-12 aldB]; glutamate-5-semialdehyde dehydrogenase (EC 1.2.1.41) [Homo sapiens ALDH18A1; Mus musculus Aldh18a1; Saccharomyces cerevisiae S288C PRO2; Escherichia coli K-12 proA; Arabidopsis thaliana P5CSA, P5CSB; Bacillus subtilis subsp. subtilis str. 168 proA]; formaldehyde dehydrogenase (EC 1.2.1.46) [Homo sapiens ALDH9A1, ALDH2; Mus musculus Aldh9a1, Aldh2; Bacillus subtilis subsp. subtilis str. 168 yycR]; 4-trimethylammoniobutyraldehyde dehydrogenase (EC 1.2.1.47) [Homo sapiens ALDH9A1; Mus musculus Aldh9a1; Arabidopsis thaliana ALDH10A8, ALDH10A9]; long-chain-aldehyde dehydrogenase (EC 1.2.1.48) [Homo sapiens ALDH3B1, ALDH3B2; Mus musculus Aldh3b1, Aldh3b2]; aldehyde dehydrogenase [NAD(P)+] (EC 1.2.1.5) [Homo sapiens ALDH3A1, ALDH3B1; Mus musculus Aldh3a1, Aldh3b1; Saccharomyces cerevisiae S288C ALD4]; salicylaldehyde dehydrogenase (EC 1.2.1.65); fluoroacetaldehyde dehydrogenase (EC 1.2.1.69); betaine-aldehyde dehydrogenase (EC 1.2.1.8) [Homo sapiens ALDH7A1; Mus musculus Aldh7a1; Escherichia coli K-12 betA, betB; Arabidopsis thaliana ALDH10A8, ALDH10A9; Bacillus subtilis subsp. subtilis str. 168 gbsA]; 2-hydroxymuconate-6-semialdehyde dehydrogenase (EC 1.2.1.85); L-glutamate gamma-semialdehyde dehydrogenase (EC 1.2.1.88) [Homo sapiens ALDH4A1; Mus musculus Aldh4a1; Saccharomyces cerevisiae S288C PUT2; Escherichia coli K-12 putA; Arabidopsis thaliana ALDH12A1; Bacillus subtilis subsp. subtilis str. 168 putC, rocA]; 4-(gamma-glutamylamino)butanal dehydrogenase (EC 1.2.1.99) [Escherichia coli K-12 puuC]; aldehyde ferredoxin oxidoreductase (EC 1.2.7.5): acetaldehyde + NAD+ + H2O = acetate + NADH + H+
   note: NADP+ (ec 1.2.1.5, see R00711); natural substrates
   ids: KEGG R00710; MetaCyc RXN66-3; SABIO-RK 544; BRENDA BS189125
Gene names in square brackets are Swiss-Prot proteins with that EC number.

Pathway: hypotaurine degradation (MetaCyc pathway; reactions matched in BKMS-react)